Relations of Homo sapiens carisoprodol in Comparative Toxicogenomics Database, through Pathway Commons

carisoprodol is used to produce Meprobamate.